Calcifediol
Mus musculus, Comparative Toxicogenomics Database, MeSH D002112

Calcifediol results in increased expression of mRNA:
- Cyp24a1 (PMID 18840526)

Calcifediol results in increased activity of protein:
- Vdr (PMID 17997857)

Interactions in context:
- Calcifediol inhibits the reaction [TNF protein results in increased expression of BNIP3 protein] (PMID 34255241)
- Ketoconazole inhibits the reaction [Calcifediol results in increased expression of CYP24A1 mRNA] (PMID 18840526)
- Calcifediol inhibits the reaction [TNF protein results in increased expression of DNM1L protein] (PMID 34255241)
- Calcifediol inhibits the reaction [TNF protein results in increased expression of ICAM1 protein] (PMID 34255241)
- Calcifediol inhibits the reaction [TNF protein results in increased expression of MFF protein] (PMID 34255241)

Effects on cell and tissue processes:
- [Tetrachlorodibenzodioxin results in increased calcitriol biosynthetic process from calciol] which results in decreased secretion of Calcifediol, in Serum (PMID 29673856)
- [Cytochrome P-450 Enzyme Inhibitors results in decreased vitamin D3 metabolic process] which results in decreased hydroxylation of Calcifediol, in Motor Neurons, Cell Line (PMID 26704532)
- [Ketoconazole results in decreased vitamin D3 metabolic process] which results in decreased hydroxylation of Calcifediol, in Motor Neurons, Cell Line (PMID 26704532)
